Upregulated proteoglycan-related signaling pathways in fluid flow shear stress-treated podocytes
Upregulated proteoglycan-related signaling pathways in fluid flow shear stress-treated podocytes. Tarak Srivastava, et al. Am J Physiol Renal Physiol. 2020 Aug 1;319(2):F312-F322. PMC7473905, F4

A composite pathway map generated using the seed genes β-catenin (Ctnnb1), prostaglandin E receptor 2 (Ptger2), and cyclooxygenase-2 [prostaglandin-endoperoxide synthase 2 (Ptgs2)] for the effect of fluid flow shear stress on podocytes. Each significant pathway is highlighted by a corresponding color. The genes with names in red are present in more than one significant pathway. The genes shown in the V-shaped box are transcription factors. The pathway maps generated separately for each of the seed genes (Ctnnb1, Ptger2, and Ptgs2) are shown in Supplemental Figs. S1–S3.
